Organism: Homo sapiens
Source: HPA subcellular, location

Members (40):
1. AARD, ACSL3, ARSD, BAMBI, CLDN11, CTDNEP1, EDA, FAF2, FIG4, GIMAP2, GPR87, HBQ1, HILPDA, HMBS, HSD17B11, HSD3B7, IQSEC2, KIAA1328, KRT222, LPCAT1, LPCAT2, LRP3, NCLN, NSDHL, OR6C6, PLIN2, PLIN3, PLIN4, PLIN5, PNPLA2, RDH10, SCAMP4, SEMA4G, SET, SETSIP, SHISA3, TMT1A, TSC1, UBE3C, VWA8

Category: Lipid droplets